OptFlux repository model iAK692: Mn2+ exchange
Organism: an organism that the file does not name
2 reactions.

1. Manganese (Mn+2) transport via diffusion (extracellular to periplasm)
   Mn2+ [cytosol] ⇌ Mn2 [extra_organism]

Boundary reactions, extra_organism, both ways: Mn2.